Pathway figure: Roles proposed for the epoxygenase the regulation of renal sodium reabsorption and plasma volume
Paper: The Cyp2c44 Epoxygenase Regulates Epithelial Sodium Channel Activity and the Blood Pressure Responses to Increased Dietary Salt. Jorge H. Capdevila, et al. J Biol Chem. 2014 Feb 14;289(7):4377-4386. PMC3924300, FIGURE 7
Possible Homo sapiens genes, matched automatically to the figure's text: MAPK3, MAPK1, EGF

Caption: Roles proposed for the epoxygenase the regulation of renal sodium reabsorption and plasma volume. Ascending and descending arrows denote increases and decreases in boxed parameters, respectively. Dashed arrows are used to indicate that the mechanisms by which changes in dietary salt alter EGF signaling and/or Cyp2c44 expression, changes in plasma/extracellular fluid volume regulate Cyp2c44 epoxygenase activity and/or expression, and the EETs regulate the MEK1/2/ERK1/2 pathway remain to be characterized. Red and blue arrows indicate pro- and antihypertensive effects, respectively.
